TFB5 (SGD:S000007603)
Organism: Saccharomyces cerevisiae S288C
Type: Gene Ontology causal activity model

Annotated activities:
- TFB5 acts in transcription initiation at RNA polymerase II promoter [direct assay: PMID 30905750]
- TFB5 acts in transcription by RNA polymerase II [direct assay: PMID 19818408]
- TFB5 acts in nucleotide-excision repair [mutant phenotype: PMID 17215295]
Other statements:
- TFB5 (contributes to RNA polymerase II complex binding) [curator inference: PMID 19818408]
- TFB5 (located in cytosol) [direct assay: PMID 22932476]
- TFB5 (located in nucleus) [high throughput direct assay: PMID 14562095]
- TFB5 (part of transcription factor TFIIH core complex) [physical interaction: PMID 17215295]
- TFB5 (part of transcription factor TFIIH holo complex) [direct assay: PMID 15220919]